Dipeptides
Cavia porcellus, Comparative Toxicogenomics Database, MeSH D004151

Interactions in context:
- SLC15A2 protein results in increased transport of Dipeptides (PMID 16041713)
